Organism: Mus musculus
Source: miRTarBase
Content: experimentally tested microRNA to target interactions; genes are those of the organism named

Repressed targets with strong evidence (1):
- Cdk1 (cyclin dependent kinase 1): Luciferase reporter assay, Western blotting, qRT-PCR; PMID 32306082

microRNA: mmu-miR-31-3p
